Curated chemical-gene interactions, Comparative Toxicogenomics Database
Organism: Mus musculus

The compound results in increased expression of mRNA:
- Il1b (PMID 22075093)

Interactions in context:
- Alum Compounds promotes the reaction [the compound results in increased expression of and results in increased secretion of CASP1 protein modified form] (PMID 22075093)
- [Aluminum Hydroxide co-treated with Magnesium Hydroxide] promotes the reaction [the compound results in increased expression of and results in increased secretion of CASP1 protein modified form] (PMID 22075093)
- the compound results in increased expression of and results in increased secretion of CASP1 protein modified form (PMID 22075093)
- [Alum Compounds co-treated with the compound] results in increased secretion of IL1B protein (PMID 22075093)
- [[Aluminum Hydroxide co-treated with Magnesium Hydroxide] co-treated with the compound] results in increased secretion of IL1B protein (PMID 22075093)
- TLR4 protein affects the reaction [the compound results in increased expression of IL1B mRNA] (PMID 22075093)
- the compound promotes the reaction [Alum Compounds results in increased secretion of IL2 protein] (PMID 22075093)
- the compound promotes the reaction [[Aluminum Hydroxide co-treated with Magnesium Hydroxide] results in increased secretion of IL2 protein] (PMID 22075093)
- TLR4 protein affects the reaction [the compound promotes the reaction [Alum Compounds results in increased secretion of IL2 protein]] (PMID 22075093)
- TLR4 protein affects the reaction [the compound promotes the reaction [[Aluminum Hydroxide co-treated with Magnesium Hydroxide] results in increased secretion of IL2 protein]] (PMID 22075093)
- TLR4 protein affects the susceptibility to [[Aluminum Hydroxide co-treated with Magnesium Hydroxide] co-treated with the compound] (PMID 22075093)
- TLR4 protein affects the susceptibility to [the compound co-treated with Alum Compounds] (PMID 22075093)

Compound: N-t-butyl-n'-tetradecyl-3-tetradecylaminopropionamidine (MeSH C089665)
